Potential benefits of exogenous administration of H2S and NO, and their beneficial effects in kidney
H2S- and NO-releasing gasotransmitter platform: A crosstalk signaling pathway in the treatment of acute kidney injury. Joana Claudio Pieretti, et al. Pharmacol Res. 2020 Nov;161:105121-105121. PMC7426260, Fig. 3

Schematic representation of potential benefits of exogenous administration of H2S and NO, and their beneficial effects in kidney.

Text mining of the figure suggests these Homo sapiens genes: IL6, IL18, IL16, TNF
